Reaction: 3 oxo 7Z tetradecenyl CoA + CoA = Cis dodedec 5 enoyl CoA + acetyl-CoA
Not balanced or not checked.

The same reaction in each source database:
- BiGG: Acetyl-CoA + Cis dodedec 5 enoyl CoA = Coenzyme A + 3 oxo  7Z  tetradecenyl CoA

Names: Acetyl CoA C acyltransferase cis dodedec 5 enoyl CoA C121d5

Source identifiers: BiGG KAT22
MetaNetX MNXR159060
